EC 2.4.1.319: beta-1,4-mannooligosaccharide phosphorylase (BRENDA)
MetaCyc pathways: beta-(1,4)-mannan degradation

Kawahara, R.; Saburi, W.; Odaka, R.; Taguchi, H.; Ito, S.; Mori, H.; Matsui, H. Metabolic mechanism of mannan in a ruminal bacterium, Ruminococcus albus, involving two mannoside phosphorylases and cellobiose 2-epimerase: discovery of a new carbohydrate phosphorylase, beta-1,4-mannooligosaccharide phosphorylase (2012), J. Biol. Chem., 287, 42389-42399.
Organisms: Ruminococcus albus, Ruminococcus albus NE1
Protein: Rumal_0099 (E6UBR9) [Ruminococcus albus, Ruminococcus albus NE1]
Reaction and mechanism: [(1->4)-beta-D-mannosyl]n + phosphate = [(1->4)-beta-D-mannosyl]n-1 + alpha-D-mannose 1-phosphate (n>=3, sequential bi-bi mechanism) [Ruminococcus albus]
Natural substrates and products: [(1->4)-beta-D-mannosyl]n + phosphate <=> [(1->4)-beta-D-mannosyl]n-1 + alpha-D-mannose 1-phosphate [Ruminococcus albus]; [(1->4)-beta-D-mannosyl]n + phosphate <=> [(1->4)-beta-D-mannosyl]n-1 + alpha-D-mannose 1-phosphate (the enzyme is involved in the metabolic pathway of mannan) [Ruminococcus albus]
Substrates and products: 4-O-beta-D-mannosyl-D-glucose + phosphate -> D-glucose + alpha-D-mannosyl 1-phosphate [Ruminococcus albus]; beta-D-Man-(1->4)-beta-D-Man-(1->4)-beta-D-Man-(1->4)-beta-D-Man-(1->4)-beta-D-Man-(1->4)-D-Man + alpha-D-mannose 1-phosphate <=> beta-D-Man-(1->4)-beta-D-Man-(1->4)-beta-D-Man-(1->4)-beta-D-Man-(1->4)-beta-D-Man-(1->4)-beta-D-Man-(1->4)-D-Man + phosphate [Ruminococcus albus]; beta-D-Man-(1->4)-beta-D-Man-(1->4)-beta-D-Man-(1->4)-beta-D-Man-(1->4)-D-Man + alpha-D-mannose 1-phosphate <=> beta-D-Man-(1->4)-beta-D-Man-(1->4)-beta-D-Man-(1->4)-beta-D-Man-(1->4)-beta-D-Man-(1->4)-D-Man + phosphate [Ruminococcus albus]; beta-D-Man-(1->4)-beta-D-Man-(1->4)-beta-D-Man-(1->4)-beta-D-Man-(1->4)-D-Man + phosphate <=> beta-D-Man-(1->4)-beta-D-Man-(1->4)-beta-D-Man-(1->4)-D-Man + alpha-D-mannose 1-phosphate [Ruminococcus albus]; beta-D-Man-(1->4)-beta-D-Man-(1->4)-beta-D-Man-(1->4)-D-Man + alpha-D-mannose 1-phosphate <=> beta-D-Man-(1->4)-beta-D-Man-(1->4)-beta-D-Man-(1->4)-beta-D-Man-(1->4)-D-Man + phosphate (best substrate for the synthetic reaction) [Ruminococcus albus]; beta-D-Man-(1->4)-beta-D-Man-(1->4)-beta-D-Man-(1->4)-D-Man + phosphate <=> beta-D-Man-(1->4)-beta-D-Man-(1->4)-D-Man + alpha-D-mannose 1-phosphate [Ruminococcus albus]; beta-D-Man-(1->4)-beta-D-Man-(1->4)-D-Man + alpha-D-mannose 1-phosphate <=> beta-D-Man-(1->4)-beta-D-Man-(1->4)-beta-D-Man-(1->4)-D-Man + phosphate [Ruminococcus albus]; beta-D-Man-(1->4)-beta-D-Man-(1->4)-D-Man + phosphate <=> beta-D-mannopyranosyl-(1->4)-D-mannopyranose + alpha-D-mannose 1-phosphate [Ruminococcus albus]; beta-D-mannopyranosyl-(1->4)-beta-D-mannopyranosyl-(1->4)-D-mannopyranose + phosphate <=> beta-D-mannopyranosyl-(1->4)-D-mannopyranose + alpha-D-mannose 1-phosphate [Ruminococcus albus]; beta-D-mannopyranosyl-(1->4)-D-mannopyranose + alpha-D-mannose 1-phosphate <=> beta-D-mannopyranosyl-(1->4)-beta-D-mannopyranosyl-(1->4)-D-mannopyranose + phosphate [Ruminococcus albus]; beta-D-mannopyranosyl-(1->4)-D-mannopyranose + phosphate <=> D-mannose + alpha-D-mannose 1-phosphate [Ruminococcus albus]; The enzyme also catalyzes the reaction of EC 2.4.1.281, 4-O-beta-D-mannosyl-D-glucose phosphorylase [Ruminococcus albus]; [(1->4)-beta-D-mannosyl]2 + alpha-D-mannose 1-phosphate -> [(1->4)-beta-D-mannosyl]3 + phosphate [Ruminococcus albus]; [(1->4)-beta-D-mannosyl]2 + phosphate -> D-mannose + alpha-D-mannose 1-phosphate [Ruminococcus albus]; [(1->4)-beta-D-mannosyl]3 + alpha-D-mannose 1-phosphate -> [(1->4)-beta-D-mannosyl]4 + phosphate [Ruminococcus albus]; [(1->4)-beta-D-mannosyl]3 + phosphate -> [(1->4)-beta-D-mannosyl]2 + alpha-D-mannose 1-phosphate [Ruminococcus albus]; [(1->4)-beta-D-mannosyl]4 + alpha-D-mannose 1-phosphate -> [(1->4)-beta-D-mannosyl]5 + phosphate [Ruminococcus albus]; [(1->4)-beta-D-mannosyl]4 + phosphate -> [(1->4)-beta-D-mannosyl]3 + alpha-D-mannose 1-phosphate [Ruminococcus albus]; [(1->4)-beta-D-mannosyl]5 + alpha-D-mannose 1-phosphate -> [(1->4)-beta-D-mannosyl]6 + phosphate [Ruminococcus albus]; [(1->4)-beta-D-mannosyl]5 + phosphate -> [(1->4)-beta-D-mannosyl]4 + alpha-D-mannose 1-phosphate [Ruminococcus albus]; [(1->4)-beta-D-mannosyl]6 + alpha-D-mannose 1-phosphate -> [(1->4)-beta-D-mannosyl]7 + phosphate [Ruminococcus albus]; [(1->4)-beta-D-mannosyl]6 + phosphate -> [(1->4)-beta-D-mannosyl]5 + alpha-D-mannose 1-phosphate [Ruminococcus albus]; [(1->4)-beta-D-mannosyl]n + phosphate <=> [(1->4)-beta-D-mannosyl]n-1 + alpha-D-mannose 1-phosphate (the enzyme catalyses the reversible phosphorolysis of beta-1,4-mannooligosaccharide with a minimum size of three monomers. It acts on D-glucose derivatives at the C2- and C3-positions, including deoxy- and deoxyfluoro-analogues and epimers, but not on those substituted at the C6-position. It shows high synthetic activity toward the following oligosaccharides: beta-linked glucobioses, maltose, N,N'-diacetylchitobiose, and beta-1,4-mannooligosaccharides. Particularly, beta-1,4-mannooligosaccharides serve as significantly better acceptor substrates for the enzyme than D-glucose. In the phosphorolytic reactions, RaMP2 has weak activity toward beta-1,4-mannobiose but efficiently degrades beta-1,4-mannooligosaccharides longer than beta-1,4-mannobiose. It is thought to catalyze the phosphorolysis of beta-1,4-mannooligosaccharides longer than beta-1,4-mannobiose to produce alpha-D-mannose 1-phosphate and beta-1,4-mannobiose) [Ruminococcus albus]
Substrates and products: [(1->4)-beta-D-mannosyl]n-1 + alpha-D-mannose 1-phosphate <=> [(1->4)-beta-D-mannosyl]n + phosphate (the enzyme catalyses the reversible phosphorolysis of beta-1,4-mannooligosaccharide with a minimum size of three monomers. It acts on D-glucose derivatives at the C2- and C3-positions, including deoxy- and deoxyfluoro-analogues and epimers, but not on those substituted at the C6-position. It shows high synthetic activity toward the following oligosaccharides: beta-linked glucobioses, maltose, N,N'-diacetylchitobiose, and beta-1,4-mannooligosaccharides. Particularly, beta-1,4-mannooligosaccharides serve as significantly better acceptor substrates for the enzyme than D-glucose. In the phosphorolytic reactions, RaMP2 has weak activity toward beta-1,4-mannobiose but efficiently degrades beta-1,4-mannooligosaccharides longer than beta-1,4-mannobiose. It is thought to catalyze the phosphorolysis of beta-1,4-mannooligosaccharides longer than beta-1,4-mannobiose to produce alpha-D-mannose 1-phosphate and beta-1,4-mannobiose) [Ruminococcus albus]
KM: 3.21 mM for [(1->4)-beta-D-mannosyl]4 (pH 6.5, 37°C, cosubstrate: phosphate, phosphorolysis reaction) [Ruminococcus albus]; 3.21 mM for beta-D-Man-(1->4)-beta-D-Man-(1->4)-beta-D-Man-(1->4)-D-Man (pH 6.5, 37°C, phosphorolytic reaction, cosubstrate phosphate) [Ruminococcus albus]; 4.48 mM for [(1->4)-beta-D-mannosyl]6 (pH 6.5, 37°C, cosubstrate: alpha-D-mannose 1-phosphate, synthetic reaction) [Ruminococcus albus]; 4.48 mM for beta-D-Man-(1->4)-beta-D-Man-(1->4)-beta-D-Man-(1->4)-beta-D-Man-(1->4)-beta-D-Man-(1->4)-D-Man (pH 6.5, 37°C, synthetic reaction, cosubstrate alpha-D-mannose 1-phosphate) [Ruminococcus albus]; 4.55 mM for [(1->4)-beta-D-mannosyl]5 (pH 6.5, 37°C, cosubstrate: phosphate, phosphorolysis reaction) [Ruminococcus albus]; 4.55 mM for beta-D-Man-(1->4)-beta-D-Man-(1->4)-beta-D-Man-(1->4)-beta-D-Man-(1->4)-D-Man (pH 6.5, 37°C, phosphorolytic reaction, cosubstrate phosphate) [Ruminococcus albus]; 5.29 mM for [(1->4)-beta-D-mannosyl]5 (pH 6.5, 37°C, cosubstrate: alpha-D-mannose 1-phosphate, synthetic reaction) [Ruminococcus albus]; 5.29 mM for beta-D-Man-(1->4)-beta-D-Man-(1->4)-beta-D-Man-(1->4)-beta-D-Man-(1->4)-D-Man (pH 6.5, 37°C, synthetic reaction, cosubstrate alpha-D-mannose 1-phosphate) [Ruminococcus albus]; 7.59 mM for [(1->4)-beta-D-mannosyl]4 (pH 6.5, 37°C, cosubstrate: alpha-D-mannose 1-phosphate, synthetic reaction) [Ruminococcus albus]; 7.59 mM for beta-D-Man-(1->4)-beta-D-Man-(1->4)-beta-D-Man-(1->4)-D-Man (pH 6.5, 37°C, synthetic reaction, cosubstrate alpha-D-mannose 1-phosphate) [Ruminococcus albus]; 7.94 mM for [(1->4)-beta-D-mannosyl]3 (pH 6.5, 37°C, cosubstrate: phosphate, phosphorolysis reaction) [Ruminococcus albus]; 7.94 mM for beta-D-Man-(1->4)-beta-D-Man-(1->4)-D-Man (pH 6.5, 37°C, phosphorolytic reaction, cosubstrate phosphate) [Ruminococcus albus]; 13.3 mM for [(1->4)-beta-D-mannosyl]3 (pH 6.5, 37°C, cosubstrate: alpha-D-mannose 1-phosphate, synthetic reaction) [Ruminococcus albus]; 13.3 mM for beta-D-Man-(1->4)-beta-D-Man-(1->4)-D-Man (pH 6.5, 37°C, synthetic reaction, cosubstrate alpha-D-mannose 1-phosphate) [Ruminococcus albus]; 28.4 mM for 4-O-beta-D-mannosyl-D-glucose (pH 6.5, 37°C, cosubstrate: phosphate, phosphorolysis reaction) [Ruminococcus albus]; 30.7 mM for [(1->4)-beta-D-mannosyl]2 (pH 6.5, 37°C, cosubstrate: alpha-D-mannose 1-phosphate, synthetic reaction) [Ruminococcus albus]; 30.7 mM for beta-D-mannopyranosyl-(1->4)-D-mannopyranose (pH 6.5, 37°C, synthetic reaction, cosubstrate alpha-D-mannose 1-phosphate) [Ruminococcus albus]; 44.5 mM for [(1->4)-beta-D-mannosyl]2 (pH 6.5, 37°C, cosubstrate: phosphate, phosphorolysis reaction) [Ruminococcus albus]; 44.5 mM for beta-D-mannopyranosyl-(1->4)-D-mannopyranose (pH 6.5, 37°C, phosphorolytic reaction, cosubstrate phosphate) [Ruminococcus albus]
kcat: 7.06 s-1 for [(1->4)-beta-D-mannosyl]2 (pH 6.5, 37°C, cosubstrate: phosphate, phosphorolysis reaction) [Ruminococcus albus]; 7.06 s-1 for beta-D-mannopyranosyl-(1->4)-D-mannopyranose (pH 6.5, 37°C, phosphorolytic reaction, cosubstrate phosphate) [Ruminococcus albus]; 16 s-1 for [(1->4)-beta-D-mannosyl]6 (pH 6.5, 37°C, cosubstrate: alpha-D-mannose 1-phosphate, synthetic reaction) [Ruminococcus albus]; 16 s-1 for beta-D-Man-(1->4)-beta-D-Man-(1->4)-beta-D-Man-(1->4)-beta-D-Man-(1->4)-beta-D-Man-(1->4)-D-Man (pH 6.5, 37°C, synthetic reaction, cosubstrate alpha-D-mannose 1-phosphate) [Ruminococcus albus]; 20.5 s-1 for [(1->4)-beta-D-mannosyl]5 (pH 6.5, 37°C, cosubstrate: alpha-D-mannose 1-phosphate, synthetic reaction) [Ruminococcus albus]; 20.5 s-1 for beta-D-Man-(1->4)-beta-D-Man-(1->4)-beta-D-Man-(1->4)-beta-D-Man-(1->4)-D-Man (pH 6.5, 37°C, synthetic reaction, cosubstrate alpha-D-mannose 1-phosphate) [Ruminococcus albus]; 20.7 s-1 for 4-O-beta-D-mannosyl-D-glucose (pH 6.5, 37°C, cosubstrate: phosphate, phosphorolysis reaction) [Ruminococcus albus]; 27.5 s-1 for [(1->4)-beta-D-mannosyl]3 (pH 6.5, 37°C, cosubstrate: phosphate, phosphorolysis reaction) [Ruminococcus albus]; 27.5 s-1 for beta-D-Man-(1->4)-beta-D-Man-(1->4)-D-Man (pH 6.5, 37°C, phosphorolytic reaction, cosubstrate phosphate) [Ruminococcus albus]; 31.2 s-1 for [(1->4)-beta-D-mannosyl]4 (pH 6.5, 37°C, cosubstrate: alpha-D-mannose 1-phosphate, synthetic reaction) [Ruminococcus albus]; 31.2 s-1 for beta-D-Man-(1->4)-beta-D-Man-(1->4)-beta-D-Man-(1->4)-D-Man (pH 6.5, 37°C, synthetic reaction, cosubstrate alpha-D-mannose 1-phosphate) [Ruminococcus albus]; 31.9 s-1 for [(1->4)-beta-D-mannosyl]5 (pH 6.5, 37°C, cosubstrate: phosphate, phosphorolysis reaction) [Ruminococcus albus]; 31.9 s-1 for beta-D-Man-(1->4)-beta-D-Man-(1->4)-beta-D-Man-(1->4)-beta-D-Man-(1->4)-D-Man (pH 6.5, 37°C, phosphorolytic reaction, cosubstrate phosphate) [Ruminococcus albus]; 33.1 s-1 for [(1->4)-beta-D-mannosyl]4 (pH 6.5, 37°C, cosubstrate: phosphate, phosphorolysis reaction) [Ruminococcus albus]; 33.1 s-1 for beta-D-Man-(1->4)-beta-D-Man-(1->4)-beta-D-Man-(1->4)-D-Man (pH 6.5, 37°C, phosphorolytic reaction, cosubstrate phosphate) [Ruminococcus albus]; 34.6 s-1 for [(1->4)-beta-D-mannosyl]3 (pH 6.5, 37°C, cosubstrate: alpha-D-mannose 1-phosphate, synthetic reaction) [Ruminococcus albus]; 34.6 s-1 for beta-D-Man-(1->4)-beta-D-Man-(1->4)-D-Man (pH 6.5, 37°C, synthetic reaction, cosubstrate alpha-D-mannose 1-phosphate) [Ruminococcus albus]; 45.1 s-1 for [(1->4)-beta-D-mannosyl]2 (pH 6.5, 37°C, cosubstrate: alpha-D-mannose 1-phosphate, synthetic reaction) [Ruminococcus albus]; 45.1 s-1 for beta-D-mannopyranosyl-(1->4)-D-mannopyranose (pH 6.5, 37°C, synthetic reaction, cosubstrate alpha-D-mannose 1-phosphate) [Ruminococcus albus]
kcat/KM: 0.159 mM-1 s-1 for [(1->4)-beta-D-mannosyl]2 (pH 6.5, 37°C, cosubstrate: phosphate, phosphorolysis reaction) [Ruminococcus albus]; 0.729 mM-1 s-1 for 4-O-beta-D-mannosyl-D-glucose (pH 6.5, 37°C, cosubstrate: phosphate, phosphorolysis reaction) [Ruminococcus albus]; 1.47 mM-1 s-1 for [(1->4)-beta-D-mannosyl]2 (pH 6.5, 37°C, cosubstrate: alpha-D-mannose 1-phosphate, synthetic reaction) [Ruminococcus albus]; 2.6 mM-1 s-1 for [(1->4)-beta-D-mannosyl]3 (pH 6.5, 37°C, cosubstrate: alpha-D-mannose 1-phosphate, synthetic reaction) [Ruminococcus albus]; 3.46 mM-1 s-1 for [(1->4)-beta-D-mannosyl]3 (pH 6.5, 37°C, cosubstrate: phosphate, phosphorolysis reaction) [Ruminococcus albus]; 3.57 mM-1 s-1 for [(1->4)-beta-D-mannosyl]6 (pH 6.5, 37°C, cosubstrate: alpha-D-mannose 1-phosphate, synthetic reaction) [Ruminococcus albus]; 3.87 mM-1 s-1 for [(1->4)-beta-D-mannosyl]5 (pH 6.5, 37°C, cosubstrate: alpha-D-mannose 1-phosphate, synthetic reaction) [Ruminococcus albus]; 4.11 mM-1 s-1 for [(1->4)-beta-D-mannosyl]4 (pH 6.5, 37°C, cosubstrate: alpha-D-mannose 1-phosphate, synthetic reaction) [Ruminococcus albus]; 7.01 mM-1 s-1 for [(1->4)-beta-D-mannosyl]5 (pH 6.5, 37°C, cosubstrate: phosphate, phosphorolysis reaction) [Ruminococcus albus]; 10.3 mM-1 s-1 for [(1->4)-beta-D-mannosyl]4 (pH 6.5, 37°C, cosubstrate: phosphate, phosphorolysis reaction) [Ruminococcus albus]
Specific activity: 2.03 µmol/min/mg (pH 6.5, 37°C) [Ruminococcus albus]
Function: physiological function (the enzyme is involved in the metabolic pathway of mannan) [Ruminococcus albus]
Localisation: cytoplasm [Ruminococcus albus]; intracellular [Ruminococcus albus]
Subunits: homohexamer (6 * 38000, SDS-PAGE) [Ruminococcus albus]; homohexamer (6 * 38000, SDS-PAGE, 4 * 37823, amino acid sequence) [Ruminococcus albus]
Molecular weight: 37823 Da (6 * 38000, SDS-PAGE, 4 * 37823, amino acid sequence) [Ruminococcus albus]; 38000 Da (6 * 38000, SDS-PAGE) [Ruminococcus albus]; 38000 Da (6 * 38000, SDS-PAGE, 4 * 37823, amino acid sequence) [Ruminococcus albus]; 209000 Da (gel filtration) [Ruminococcus albus]
pH optimum: 6.5 [Ruminococcus albus]
Temperature optimum: 37 °C (assay at) [Ruminococcus albus]; 45 °C [Ruminococcus albus]
pH stability: 3.5-9.5 (stable) [Ruminococcus albus]; 3.5-9.5 (4°C, 24 h stable) [Ruminococcus albus]
Thermal stability: 40 °C (stable up to) [Ruminococcus albus]; 40 °C (stable below) [Ruminococcus albus]
Cloning: expressed in Escherichia coli BL21 [Ruminococcus albus]; expression in Escherichia coli BL21 (DE3) [Ruminococcus albus]
Purification: recombinant enzyme [Ruminococcus albus]
Names used: RaMp2 [Ruminococcus albus]

Ye, Y.; Saburi, W.; Odaka, R.; Kato, K.; Sakurai, N.; Komoda, K.; Nishimoto, M.; Kitaoka, M.; Mori, H.; Yao, M. Structural insights into the difference in substrate recognition of two mannoside phosphorylases from two GH130 subfamilies (2016), FEBS Lett., 590, 828-837.
Organisms: Ruminococcus albus, Ruminococcus albus DSM 20455
Protein: Rumal_0099 (E6UBR9) [Ruminococcus albus, Ruminococcus albus DSM 20455]
Crystal structure: in presence and absence of beta-(1->4)-mannobiose, and comparison with 4-O-beta-D-mannosyl-D-glucose phosphorylase MP1. The structures of the two enzymes differ at the +1 subsite of the substrate-binding pocket. Three loops are proposed to determine the different substrate specificities. Loop2 restricts the derivatives at the C6 position of the +1 substrate residue in beta-(1,4)-mannooligosaccharide phosphorylase MP2 [Ruminococcus albus]
Names used: MP2 [Ruminococcus albus]; Rumal_0099 [Ruminococcus albus]